Organism: Pseudomonas aeruginosa PAO1
Location: Cytoplasmic
General function: beta-alanine biosynthetic process, oxidation-reduction process, metabolic process
Specific function: methylmalonate-semialdehyde dehydrogenase (acylating) activity, oxidoreductase activity, acting on the aldehyde or oxo group of donors, NAD or NADP as acceptor, oxidoreductase activity

Reactions
2-Me-Branched-234-Sat-FALD + NAD+ + Water => 2-Me-Branched-234-Sat-FA + NADH + Hydrogen ion
Odd-Straight-Chain-234-Sat-FALD + NAD+ + Water => Odd-Straight-Chain-234-Sat-FA + NADH + Hydrogen ion
Aldehydes + NAD+ + Water => Carboxylates + NADH + Hydrogen ion
Aldehydes + NADP+ + Water => Carboxylates + NADPH + Hydrogen ion

Gene Ontology
Function: methylmalonate-semialdehyde dehydrogenase (acylating) activity; oxidoreductase activity, acting on the aldehyde or oxo group of donors, NAD or NADP as acceptor; oxidoreductase activity
Process: beta-alanine biosynthetic process; oxidation-reduction process; metabolic process

Protein: 3-Oxopropanoate dehydrogenase (bauC, PA0130)